MetaCyc pathway: thiosulfate disproportionation II (cytochrome)

2 reactions in ModelSEED biochemistry, ordered through shared intermediates.

1. rxn24827 | thiosulfate reductase (disproportionating) | H2S2O3 + Donor-H2 <=> H+ + Sulfite + H2S + Acceptor | EC 1.97.1.-
2. rxn43243 | unnamed reaction | Sulfite + H2S + 2 Cytochromes-c3-Oxidized <=> H+ + H2S2O3 + 2 Cytochromes-c3-Reduced | EC 1.8.2.5

Classes: Thiosulfate Disproportionation; Sulfur Compound Metabolism; Inorganic Nutrient Metabolism; Generation of Precursor Metabolite and Energy; Degradation/Utilization/Assimilation